a 2,3-saturated acyl-[ACP] (cpd43319) in ModelSEED biochemistry

Consumed in:
- NAD + a 2,3-saturated acyl-[ACP] <=> NADH + H+ + a (2E)-enoyl-[ACP] (rxn48606)
- NADP + a 2,3-saturated acyl-[ACP] <=> NADPH + H+ + a (2E)-enoyl-[ACP] (rxn49487)